MNXR169637: reaction in the MetaNetX namespace

Reaction: 6-trans-leukotriene B4 + NADP(+) = 12-oxo-(5S)-hydroxy-(6E,8E,10E,14Z)-eicosatetraenoate + H(+) + NADPH
Mass and charge balanced.

The same reaction in each source database:
- Rhea 51204: 6-trans-leukotriene B4 + NADP(+) = 12-oxo-(5S)-hydroxy-(6E,8E,10E,14Z)-eicosatetraenoate + NADPH + H(+)
